MNXR194318: lysine 6-dehydrogenase

Reaction: L-lysine (MNXM1364268) + NADP(+) (MNXM5) = 2 H(+) (MNXM1) + NH4(+) (MNXM729302) + NADPH (MNXM738702) + L-1-piperideine-6-carboxylate (MNXM748)
Mass and charge balanced.
Compounds:
- L-lysine (MNXM1364268; chebi:32551), C6H15N2O2, charge 1, SMILES [NH3+]CCCC[C@H]([NH3+])C(=O)[O-]
- NADP(+) (MNXM5; chebi:58349), C21H25N7O17P3, charge -3, SMILES NC(=O)C1=CC=C[N+]([C@@H]2O[C@H](COP(=O)([O-])OP(=O)([O-])OC[C@H]3O[C@@H](N4C=NC5=C4N=CN=C5N)[C@H](OP(=O)([O-])[O-])[C@@H]3O)[C@@H](O)[C@H]2O)=C1
- H(+) (MNXM1; mnx:PROTON), H, charge 1, SMILES [H+]
- NH4(+) (MNXM729302; chebi:28938), H4N, charge 1, SMILES [H][N+]([H])([H])[H]
- NADPH (MNXM738702; chebi:57783), C21H26N7O17P3, charge -4, SMILES NC(=O)C1=CN([C@@H]2O[C@H](COP(=O)([O-])OP(=O)([O-])OC[C@H]3O[C@@H](N4C=NC5=C4N=CN=C5N)[C@H](OP(=O)([O-])[O-])[C@@H]3O)[C@@H](O)[C@H]2O)C=CC1
- L-1-piperideine-6-carboxylate (MNXM748; chebi:58769), C6H8NO2, charge -1, SMILES O=C([O-])[C@@H]1CCCC=N1
EC numbers: 1.4.1.18 (lysine 6-dehydrogenase)

The same reaction in each source database:
- Rhea 64792: L-lysine + NADP(+) = L-1-piperideine-6-carboxylate + NH4(+) + NADPH + 2 H(+)
